MNXR163477: tetrahydrobiopterin:NADP+ oxidoreductase [6-(1'-hydroxy-2'-oxopropyl)-tetrahydropterin-forming]

Reaction: (6R)-L-erythro-5,6,7,8-tetrahydrobiopterin + NADP(+) = H(+) + NADPH + 6-(1'-Hydroxy-2'-oxopropyl)-tetrahydropterin
Mass and charge balanced.
Compounds:
- (6R)-L-erythro-5,6,7,8-tetrahydrobiopterin (MNXM1364259; chebi:59560), C9H15N5O3, charge 0, SMILES C[C@H](O)[C@H](O)[C@H]1CNC2=C(N1)C(=O)NC(N)=N2
- NADP(+) (MNXM5; chebi:58349), C21H25N7O17P3, charge -3, SMILES NC(=O)C1=CC=C[N+]([C@@H]2O[C@H](COP(=O)([O-])OP(=O)([O-])OC[C@H]3O[C@@H](N4C=NC5=C4N=CN=C5N)[C@H](OP(=O)([O-])[O-])[C@@H]3O)[C@@H](O)[C@H]2O)=C1
- H(+) (MNXM1; mnx:PROTON), H, charge 1, SMILES [H+]
- NADPH (MNXM738702; chebi:57783), C21H26N7O17P3, charge -4, SMILES NC(=O)C1=CN([C@@H]2O[C@H](COP(=O)([O-])OP(=O)([O-])OC[C@H]3O[C@@H](N4C=NC5=C4N=CN=C5N)[C@H](OP(=O)([O-])[O-])[C@@H]3O)[C@@H](O)[C@H]2O)C=CC1
- 6-(1'-Hydroxy-2'-oxopropyl)-tetrahydropterin (MNXM814666; keggC:C21640), C9H13N5O3, charge 0, SMILES CC(=O)[C@H](O)C1CNC2=C(N1)C(=O)NC(N)=N2
EC numbers: 1.1.1.21 (aldose reductase)

The same reaction in each source database:
- KEGG R11764 (tetrahydrobiopterin:NADP+ oxidoreductase [6-(1'-hydroxy-2'-oxopropyl)-tetrahydropterin-forming]): Tetrahydrobiopterin + NADP+ <=> 6-(1'-Hydroxy-2'-oxopropyl)-tetrahydropterin + NADPH + H+
